PTP4A3: innate immunity interactions
Curated in InnateDB. Organism: Homo sapiens.

PTP4A3 interacts with ELAVL1 (physical association; PTP4A3 rna). anti bait coimmunoprecipitation, epithelial cell, cervical cancer cell line, PMID 19322201